NhaR - Enterobacteriales
Enterobacteriales, RegPrecise 3

Biological process: Osmotic stress response
Effector: Potassium ion
Regulator family: LysR
Regulator type: Transcription factor
Regulation mode: activator
Genomes: Salmonella typhimurium LT2 (2 genes); Yersinia pestis KIM (2 genes); Erwinia carotovora subsp. atroseptica SCRI1043 (2 genes); Photorhabdus luminescens subsp. laumondii TTO1 (1 genes); Klebsiella pneumoniae subsp. pneumoniae MGH 78578 (2 genes); Citrobacter koseri ATCC BAA-895 (2 genes); Serratia proteamaculans 568 (1 genes); Enterobacter sp. 638 (2 genes); Edwardsiella tarda EIB202 (1 genes); Escherichia coli str. K-12 substr. MG1655 (2 genes); Proteus mirabilis HI4320 (2 genes)
Most common sites: TCGTAAAAAACGA, TCGGTTTTTACGA, TCGTTTTTTTCGA, TCGGTTATAGCGA, TCGTAAAAAGCGA, TCGTAAAAACCGA

Regulated gene orthologs, most conserved first:
- nhaA (Na+/H+ antiporter): 11 of 11 genomes (STM0039, y3704, ECA3880, plu0587, KPN_00016, CKO_03370, Spro_0694, Ent638_0580, ETAE_0578, b0019, PMI0011)
- nhaR (transcriptional activator of cation transport): 8 of 11 genomes (STM0040, y3703, ECA3879, KPN_00017, CKO_03369, Ent638_0581, b0020, PMI0012)
